EC 4.6.1.1: adenylate cyclase (BRENDA) (part 17 of 25)
Reaction: ATP = 3',5'-cyclic AMP + diphosphate

Source tissue (continued):
- hippocampus (CA1 pyramidal neurons); Rattus norvegicus [Costa 2009]
- hippocampus (localizes to primary cilia in adults and juveniles); Mus musculus [Bishop 2007]
- hippocampus (lowest expression of AC1, protein increases in abundance in the neonatal hippocampus from postnatal days 714. By adulthood, abundant AC1 protein expression in the mossy fiber tract. AC8 protein levels are abundant during development, with diffuse and increasing expression in the hippocampus that intensify in the CA1/CA2 region by adulthood); Mus musculus [Conti 2007]
- hippocampus (strong expression of AC1 in the dentate gyrus and CA2 regions, AC8 expression is restricted to the CA1 region); Mus musculus [Willoughby 2007]
- hypha; Candida albicans [Xu 2008]
- hypothalamic nucleus (AC2); Rattus norvegicus [Antoni 2006]
- hypothalamus (posterior); Rattus norvegicus [Lee 2009]
- inner medullary collecting duct; Mus musculus [Blount 2010]
- inner medullary collecting duct (isoforms AC3, AC4, and AC6); Mus musculus [Strait 2010]
- INS-1E cell; Rattus norvegicus [Ramos 2008]
- insulinoma cell; Rattus norvegicus [Ramos 2008]
- intercalated cell (isoform AC5); Mus musculus [Strait 2010]
- intestinal epithelium; Homo sapiens [Kolachala 2006]
- intestinal epithelium (AC5 and AC6); Mus musculus [Beazely 2006]
- jejunum; Sus scrofa [Forsyth 1978]
- kidney; Rattus norvegicus, Oryctolagus cuniculus [Hallows 2009, Erdorf 2011]
- kidney (50 kDa splice variant and mRNA coding for full-length sAC); Rattus norvegicus [Paunescu 2008]
- kidney (collecting duct, apical domain of type A-intercalated cells); Mus musculus [Paunescu 2008]
- kidney (isozyme AC5); Mus musculus [Sadana 2009]
- kidney (isozyme AC6); Mus musculus [Sadana 2009]
- kidney (isozymes AC6 and AC5); Mammalia [Sadana 2009]
- leaf; Solanum tuberosum [Lomovatskaya 2008]
- liver; Rattus norvegicus [Stengel 1979, Nair 1991]
- liver (isozyme AC5); Mus musculus [Sadana 2009]
- liver (isozyme AC6); Mus musculus [Sadana 2009]
- liver (isozymes AC6 and AC5); Mammalia [Sadana 2009]
- locus ceruleus; Mus musculus [Zachariou 2008]
- lumbar spine; Homo sapiens [Ichikawa 2009]
- lung; Cavia porcellus, Mus musculus [Drummond 1974, Watson 1994]
- lung (isozyme AC2); Mus musculus [Sadana 2009]
- lung (isozyme AC3); Mus musculus [Sadana 2009]
- lung (isozyme AC5); Mus musculus [Sadana 2009]
- lung (isozyme AC6); Mus musculus [Sadana 2009]
- lung (isozyme AC8); Mus musculus [Sadana 2009]
- lung (isozymes AC8, AC6, AC5, AC2 and AC3); Mammalia [Sadana 2009]
- lymphocyte; Homo sapiens [Wedner 1977]
- mast cell; Homo sapiens [Ryzhov 2009]
- MCF-7 cell (AC5); Homo sapiens [Beazely 2006]
- microvascular endothelial cell; Homo sapiens [Ryzhov 2009]
- MIN-6 cell (the insulin-secreting cells, derived from in vivo immortalized insulin-secreting pancreatic beta cells, are endogenously expressing Ca2+-sensitive AC isoforms); Mus musculus [Martin 2009]
- mycelium; Alternaria solani, Neurospora crassa, Amylomyces rouxii [Jayaswal 1985, Rosenberg 1983, Reig 1982, Cantore 1982]
- myocyte; Mus musculus, Rattus norvegicus [Rottlaender 2007, Gao 2008a]
- myocyte (cardiac); Homo sapiens [Thangavel 2009]
- myocyte (isozyme ACVI); Mus musculus [Gao 2008a]
- myocyte (ventricular); Oryctolagus cuniculus, Rattus norvegicus [Younes 2008, Gao 2008b]
- myocyte (ventricular, isozyme AC2 is localized to the same structures in adult mice); Mus musculus [Baragli 2008]
- myocyte (ventricular, isozyme AC5 is localized to the same structures in adult mice); Mus musculus [Baragli 2008]
- myocyte (ventricular, significantly less cAMP formation in response to adenylate cyclase stimulation in aged compared to younger cells); Rattus norvegicus [Farrell 2008a]
- N18TG2 cell (primarly expresses AC6); Mus musculus [Beazely 2006]
- N1E-115 cell; Mus musculus [Bosier 2009]
- neonate (all 9 membrane-associated adenylate cyclases); Mus musculus [Willoughby 2007]
- neuroblastoma cell; Mus musculus [Bosier 2009]
- neuron; Mus musculus, Rattus norvegicus, Aplysia sp. [Bishop 2007, Watts 2007, Willoughby 2007, Shan 2008, Moore 2008, Moulder 2008, Iwasato 2008, Davis-Taber 2008]
- neuron (anterior cingulate cortex, ACC, neurons from a key region involved in high brain cognitive and executive functions); Mus musculus [Wang 2008]
- neuron (gustatory receptor neurons); Drosophila melanogaster [Ueno 2008]
- neuron (locus coeruleus neuron); Rattus norvegicus [Imber 2014]
- neuron (spinal commissural neuron cultures from embryonic day 14 from pregnant Sprague-Dawley rats); Rattus norvegicus [Moore 2008]
- neutrophil (isoform AC3 is evenly distributed in different sensory, central and motor neuropils); Apis mellifera [Fuss 2010]
- olfactory bulb; Mus musculus [Willoughby 2007]
- olfactory bulb (isozyme AC3, epithelium); Mus musculus [Sadana 2009]
- olfactory bulb (isozyme AC8, epithelium); Mus musculus [Sadana 2009]
- olfactory bulb (isozymes AC8 and AC3, epithelium); Mammalia [Sadana 2009]
- olfactory epithelium (pheromone detection in male mice depends on signaling through AC3); Mus musculus [Willoughby 2007]
- osteosarcoma cell; Rattus norvegicus [Rodan 1980]
- ovary; Spodoptera frugiperda, Bos taurus [Kawabe 1996, Lastro 2006]
- pacemaker cell (cardiac sinoatrial nodal pacemaker cells); Oryctolagus cuniculus [Younes 2008]
- pancreas (isozyme AC3); Mus musculus [Sadana 2009]
- pancreas (isozyme AC8); Mus musculus [Sadana 2009]
- pancreas (isozymes AC8 and AC3); Mammalia [Sadana 2009]
- pancreatic beta cell; Rattus norvegicus [Ramos 2008]
- peritoneal macrophage; Mus musculus, Rattus norvegicus [Pozo 1996]
- photoreceptor cell (cyclic AMP levels in photoreceptor cells are highest in darkness and reduced by light exposure); Mus musculus [Jackson 2009]
- pineal gland (AC6); Rattus norvegicus [Beazely 2006]
- pituitary gland; Rattus norvegicus, Macaca fascicularis, Callithrix jacchus [Davis-Taber 2008, Latini 2010, Jolivel 2009]
- pituitary gland tumor cell (AC9); Mus musculus [Antoni 2006]
- posterior lobe (AC2); Rattus norvegicus [Antoni 2006]
- RAW-264.7 cell (a macrophage-like cell line); Homo sapiens [Jiang 2008]
- renal cortex (isoform AC5 is the major adenylyl cyclase isoform in the cortex of the kidney); Oryctolagus cuniculus [Erdorf 2011]
- renal epithelium (in all intercalated cells, sAC and vacuolar proton pumping ATPase show considerable overlap under basal conditions, but sAC is also found in other cellular locations in the absence of vacuolar proton pumping ATPase. In type A-intercalated cells, both sAC and vacuolar proton pumping ATPase are apically and subapically located, whereas in type B-intercalated cells, significant basolateral colocalization of sAC and the vacuolar proton pumping ATPase is seen); Rattus norvegicus [Paunescu 2008]
- renal medulla; Rattus norvegicus, Oryctolagus cuniculus [Neer 1974, Erdorf 2011]
- respiratory epithelium (specific localization of the 50 kDa isoform to the axoneme of ciliated airway epithelial cells); Homo sapiens [Schmid 2007]
- retina; squirrel, Mammalia [De Vries 1982, Wei 1996]
- retina (AC1 is a major adenylyl cyclase isoform controlling cyclic AMP synthesis in the mouse retina); Mus musculus [Jackson 2009]
- retina (localization of isozyme ACVII in photoreceptorouter segments, the outer plexiform layer, the inner plexiform layer and the ganglion cell layer); Mus musculus [Ristori 2008]
- root; Medicago sativa, Solanum tuberosum [Carricarte 1988, Lomovatskaya 2008]
- S49 cell; Mus musculus [Watson 1994]
- S49 cell (S49 lymphoma cell); Mus musculus [Gille 2005]
- salivary gland; Calliphora vicina [Heindorff 2012]
- seedling; Nicotiana tabacum, Bryum argenteum [Lomovatskaya 2008]
- semen; Trypanosoma brucei, Bos taurus [Martin 1978, Herman 1976]
- seminiferous tubule; Rattus norvegicus [Willoughby 2007]
- SH-SY5Y cell (AC9); Homo sapiens [Antoni 2006]
- SK-N-SH cell; Homo sapiens [Koshimizu 2010]
- skeletal muscle; Homo sapiens, Cavia porcellus, Oryctolagus cuniculus [Reddy 1978, Drummond 1974]
- skeletal muscle (isozyme AC2); Mus musculus [Sadana 2009]
- skeletal muscle (isozyme AC6); Mus musculus [Sadana 2009]
- skeletal muscle (isozymes AC6 and AC2); Mammalia [Sadana 2009]
- sperm; Mus musculus, Rhinella arenarum [Linder 2006, Willoughby 2007, Marquez 2008, O'Brien 2011]
- sperm (both tmAC and sAC present, presence of more than one tmAC isoform in sea urchin sperm); Strongylocentrotus purpuratus [Beltran 2007]
- sperm (cytosolic testis isozyme, not detected in brain); Rattus norvegicus [Farrell 2008b]
- sperm (sAC); Rattus norvegicus [Willoughby 2007]
- spermary; Bos taurus [Fernandez 2017]
- spermatozoon; Mus musculus [Xie 2006]
- spinal cord (lumbar spinal cord segments); Rattus norvegicus [Mostany 2008]
- spleen; Mus musculus [Watson 1994]
- sporangiophore; Phycomyces blakesleeanus [Cohen 1980]
- spore (ACB is expressed during late development); Dictyostelium discoideum [Linder 2006]
- sporozoite; Plasmodium falciparum, Plasmodium berghei, Plasmodium yoelii [Ono 2008]
- stem; Solanum tuberosum [Lomovatskaya 2008]
- striatum; Rattus norvegicus [Vonk 2008]
- striatum (isozyme AC5); Mus musculus [Sadana 2009]
- subesophageal ganglion; Apis mellifera [Fuss 2010]
- T-84 cell (expresses all nine adenylate cyclase isoforms); Homo sapiens [Kolachala 2006]
- testicle; Rattus norvegicus [Lomovatskaya 2008]
- testis; Rattus norvegicus, Mus musculus [Kornblihtt 1981, Neer 1978, Braun 1991, Linder 2006, Moore 2008]
- testis (cytosolic testis isozyme, not detected in brain); Rattus norvegicus [Farrell 2008b]
- testis (isozyme AC3); Mus musculus [Sadana 2009]
- testis (isozyme AC5); Mus musculus [Sadana 2009]
- testis (isozyme AC6); Mus musculus [Sadana 2009]
- testis (isozyme AC8, and a short 50 kDa splice variant sAC); Mus musculus [Sadana 2009]
- testis (isozymes AC8, AC6, AC5 and AC3, and a short 50 kDa splice variant sAC); Mammalia [Sadana 2009]
- testis (sAC); Bos taurus [Lastro 2006]
- thalamus (diffuse expression of AC1); Mus musculus [Conti 2007]
- thyroid gland; Bos taurus [Asbury 1978]
- umbilical vein endothelial cell; Homo sapiens [Werthmann 2009]
- UMR-106 cell; Rattus norvegicus [Beazely 2006]
- vascular smooth muscle cell; Rattus norvegicus, Mus musculus [Li 2008, von Hayn 2010]
- WI-38 cell (AC6); Homo sapiens [Beazely 2006]

Post-translational modification:
- CyaA is synthesized as a protoxin proCyaA that is post-translationally acylated by a separate protein, CyaC, non-acylated wild-typeroCyaA has no detectable cytotoxic or apoptotic activity; Bordetella pertussis [Cheung 2009]
- glycoprotein; Apis mellifera [Balfanz 2012]
- glycoprotein (glycosylation at N955 and N964); Homo sapiens [Cumbay 2004]
- glycoprotein (the enzyme possesses a glycosylated transmembrane domain M2); Medicago sativa [Lomovatskaya 2008]
- phosphoprotein (activation by protein kinase C phosphorylation); Homo sapiens [Bernatchez 2003]
- phosphoprotein (activytion by protein kinase C phosphorylation); Homo sapiens [Bernatchez 2003]
- phosphoprotein (protein kinase A stimulates cAMP in the brain, the activation is increased in brains of patients with bipolar mood disorders, overview); Homo sapiens [Dwivedi 2008]
- proteolytic modification (the soluble isozyme is processed by proteases to its active form of 48 kDa); Rattus norvegicus [Lomovatskaya 2008]
- side-chain modification (phosphoprotein); Mammalia [Wei 1996]

References:
[Carricarte 1988] Carricarte, V.C.; Bianchini, G.M.; Muschietti, J.P.; Tellez-Inon, M.T.; Perticari, A.; Torres, N.; Flawia, M.M. Adenylate cyclase activity in a higher plant, alfalfa (Medicago sativa) (1988), Biochem. J., 249, 807-811.
[Jayaswal 1985] Jayaswal, R.K.; Bressan, R.A.; Handa, A.K. Adenylate cyclase form the phytopathogenic fungus Alternaria solani (1985), FEMS Microbiol. Lett., 27, 313-318.
[Rosenberg 1983] Rosenberg, G.B.; Pall, M.L. Characterization of an ATP-Mg2+-dependent guanine nucleotide-stimulated adenylate cyclase from Neurospora crassa (1983), Arch. Biochem. Biophys., 221, 243-253.
[Reig 1982] Reig, J.A.; Kornbliht, A.R.; Flawia, M.M.; Torres, H.N. Soluble adenylate cyclase activity in Neurospora crassa (1982), Biochem. J., 207, 43-49.
[Cantore 1982] Cantore, M.L.; Passeron, S. Kinetic properties, solubilization, and molecular characterization of Mucor rouxii adenylate cyclase (1982), Arch. Biochem. Biophys., 219, 1-11.
[De Vries 1982] De Vries, G.W.; Ferrendelli, J.A. Characterization and localization of adenylate and guanylate cyclases (1982), Methods Enzymol., 81, 517-522.
[Kornblihtt 1981] Kornblihtt, A.R.; Flawia, M.M.; Torres, H.N. Manganese ion dependent adenylate cyclase activity in rat testes: purification and properties (1981), Biochemistry, 20, 1262-1267.
[Cohen 1980] Cohen, R.J.; Ness, J.L.; Whiddon, S.M. Adenylate cyclase from Phycomyces sporangiophore (1980), Phytochemistry, 19, 1913-1918.
[Rodan 1980] Rodan, S.B.; Egan, J.J.; Golub, E.E.; Rodan, G.A. Comparison of bone and osteosarcoma adenylate cyclase. Partial purification of membranes and kinetic properties of enzyme (1980), Biochem. J., 185, 617-627.
[Stengel 1979] Stengel, D.; Hanoune, J. Solubilization and physical characterization of the adenylate cyclase from rat-liver plasma membranes (1979), Eur. J. Biochem., 102, 21-34.
[Martin 1978] Martin, B.R.; Voorheis, H.P.; Kenedy, E.L. Adenylate cyclase in bloodstream forms of Trypanosoma (Trypanozoon) brucei sp. (1978), Biochem. J., 175, 207-212.
[Neer 1978] Neer, E.J. Physical and functional properties of adenylate cyclase from mature rat testis (1978), J. Biol. Chem., 253, 5808-5812.
[Asbury 1978] Asbury, R.F.; Cook, G.H.; Wolff, J. Soluble adenylate cyclase from thyroid membranes (1978), J. Biol. Chem., 253, 5286-5292.
[Reddy 1978] Reddy, N.B.; Oliver, K.L.; Festoff, B.W.; Engel, W.K. Adenylate cyclase system of human skeletal muscle subcellular distribution and general problems (1978), Biochim. Biophys. Acta, 540, 371-388.
[Forsyth 1978] Forsyth, G.W.; Hamilton, D.L.; Goertz, K.E.; Oliphant, L.W. Some comparative properties and localization of porcine jejunal adenylate cyclase (1978), Can. J. Biochem., 56, 280-286.
[Wedner 1977] Wedner, H.J.; Parker, C.W. Adenylate cyclase activity in lymphocyte subcellular fractions. Characterization of a nuclear adenylate cyclase (1977), Biochem. J., 162, 483-491.
[Braun 1991] Braun, T. Purification of soluble form of adenylyl cyclase from testes (1991), Methods Enzymol., 195, 130-136.
[Herman 1976] Herman, C.A.; Zahler, W.L.; Doak, G.A.; Campbell, B.J. Bull sperm adenylate cyclase: localization and partial characterization (1976), Arch. Biochem. Biophys., 177, 622-629.
[Drummond 1974] Drummond, G.I.; Severson, D.L. Preparation and characterization of adenylate cyclase from heart and skeletal muscle (1974), Methods Enzymol., 38C, 143-149.
[Neer 1974] Neer, E.J. The size of adenylate cyclase (1974), J. Biol. Chem., 249, 6527-6531.
[Watson 1994] Watson, P.A.; Krupinski, J.; Kempinski, A.M.; Frankenfeld, C.D. Molecular cloning and characterization of the type VII isoform of mammalian adenylyl cyclase expressed widely in mouse tissues and in S49 mouse lymphoma cells (1994), J. Biol. Chem., 269, 28893-28898.
[Wei 1996] Wei, J.; Wayman, G.; Storm, D.R. Phosphorylation and inhibition of type III adenylyl cyclase by calmodulin-dependent protein kinase II in vivo (1996), J. Biol. Chem., 271, 24231-24235.
[Kawabe 1996] Kawabe, J.I.; Toya, Y.; Schencke, C.; Oka, N.; Ebina, T.; Ishikawa, Y. Soluble adenylyl cyclase from Spodoptera frugiperda (Sf9) cells. Purification and biochemical characterization (1996), J. Biol. Chem., 271, 20132-20137.
[Pozo 1996] Pozo, D.; Segura, J.J.; Carrero, I.; Guijarro, L.G.; Prieto, J.C.; Calvo, J.R. Characterization of adenylyl cyclase stimulated by VIP in rat and mouse peritoneal macrophage membranes (1996), Biochim. Biophys. Acta, 1312, 249-254.
[Nair 1991] Nair, B.G.; Patel, T.B. Inhibition of hepatic adenylate cyclase by NADH (1991), Life Sci., 49, 915-923.
[Cumbay 2004] Cumbay, M.G.; Watts, V.J. Novel Regulatory Properties of Human Type 9 Adenylate Cyclase (AC9) (2004), J. Pharmacol. Exp. Ther., 310, 108-115.
[Bernatchez 2003] Bernatchez, R.; Belkacemi, L.; Rassart, E.; Daoud, G.; Simoneau, L.; Lafond, J. Differential expression of membrane and soluble adenylyl cyclase isoforms in cytotrophoblast cells and syncytiotrophoblasts of human placenta (2003), Placenta, 24, 648-657.
[Gille 2005] Gille, A.; Guo, J.; Mou, T.C.; Doughty, M.B.; Lushington, G.H.; Seifert, R. Differential interactions of G-proteins and adenylyl cyclase with nucleoside 5'-triphosphates, nucleoside 5'-[g-thio]triphosphates and nucleoside 5'-[b,g-imido]triphosphates (2005), Biochem. Pharmacol., 71, 89-97.
[Paunescu 2008] Paunescu, T.G.; Da Silva, N.; Russo, L.M.; McKee, M.; Lu, H.A.; Breton, S.; Brown, D. Association of soluble adenylyl cyclase with the V-ATPase in renal epithelial cells (2008), Am. J. Physiol. Renal Physiol., 294, F130-F138.
[Beltran 2007] Beltran, C.; Vacquier, V.D.; Moy, G.; Chen, Y.; Buck, J.; Levin, L.R.; Darszon, A. Particulate and soluble adenylyl cyclases participate in the sperm acrosome reaction (2007), Biochem. Biophys. Res. Commun., 358, 1128-1135.
[Kolachala 2006] Kolachala, V.L.; Obertone, T.S.; Wang, L.; Merlin, D.; Sitaraman, S.V. Adenosine 2b receptor (A2bR) signals through adenylate cyclase (AC) 6 isoform in the intestinal epithelial cells (2006), Biochim. Biophys. Acta, 1760, 1102-1108.
[Linder 2006] Linder, J.U. Class III adenylyl cyclases: molecular mechanisms of catalysis and regulation (2006), Cell. Mol. Life Sci., 63, 1736-1751.
[Xie 2006] Xie, F.; Garcia, M.A.; Carlson, A.E.; Schuh, S.M.; Babcock, D.F.; Jaiswal, B.S.; Gossen, J.A.; Esposito, G.; van Duin, M.; Conti, M. Soluble adenylyl cyclase (sAC) is indispensable for sperm function and fertilization (2006), Dev. Biol., 296, 353-362.
[Beazely 2006] Beazely, M.A.; Watts, V.J. Regulatory properties of adenylate cyclases type 5 and 6: A progress report (2006), Eur. J. Pharmacol., 535, 1-12.
[Bishop 2007] Bishop, G.A.; Berbari, N.F.; Lewis, J.; Mykytyn, K. Type III adenylyl cyclase localizes to primary cilia throughout the adult mouse brain (2007), J. Comp. Neurol., 505, 562-571.
[Schmid 2007] Schmid, A.; Sutto, Z.; Nlend, M.C.; Horvath, G.; Schmid, N.; Buck, J.; Levin, L.R.; Conner, G.E.; Fregien, N.; Salathe, M. Soluble adenylyl cyclase is localized to cilia and contributes to ciliary beat frequency regulation via production of cAMP (2007), J. Gen. Physiol., 130, 99-109.
[Rottlaender 2007] Rottlaender, D.; Matthes, J.; Vatner, S.F.; Seifert, R.; Herzig, S. Functional adenylyl cyclase inhibition in murine cardiomyocytes by 2(3)-O-(N-methylanthraniloyl)-guanosine 5-[gamma-thio]triphosphate (2007), J. Pharmacol. Exp. Ther., 321, 608-615.
[Watts 2007] Watts, V.J. Adenylyl cyclase isoforms as novel therapeutic targets: an exciting example of excitotoxicity neuroprotection (2007), Mol. Interv., 7, 70-73.
[Lastro 2006] Lastro, M.; Collins, S.; Currie, W.B. Adenylyl cyclases in oocyte maturation: a characterization of AC isoforms in bovine cumulus cells (2006), Mol. Reprod. Dev., 73, 1202-1210.
[Antoni 2006] Antoni, F.A.; Wiegand, U.K.; Black, J.; Simpson, J. Cellular localisation of adenylyl cyclase: a post-genome perspective (2006), Neurochem. Res., 31, 287-295.
[Conti 2007] Conti, A.C.; Maas, J.W.; Muglia, L.M.; Dave, B.A.; Vogt, S.K.; Tran, T.T.; Rayhel, E.J.; Muglia, L.J. Distinct regional and subcellular localization of adenylyl cyclases type 1 and 8 in mouse brain (2007), Neuroscience, 146, 713-729.
[Willoughby 2007] Willoughby, D.; Cooper, D.M. Organization and Ca2+ regulation of adenylyl cyclases in cAMP microdomains (2007), Physiol. Rev., 87, 965-1010.
[Li 2008] Li, Y.; Descorbeth, M.; Anand-Srivastava, M.B. Role of oxidative stress in high glucose-induced decreased expression of Gialpha proteins and adenylyl cyclase signaling in vascular smooth muscle cells (2008), Am. J. Physiol. Heart Circ. Physiol., 294, H2845-H2854.
[Lee 2009] Lee, C.B.; Koh, H.C. Modification of the cardiovascular response of posterior hypothalamic adenosine A(2A) receptor stimulation by adenylate cyclase and KATP channel blockade in anesthetized rats (2009), Auton. Neurosci., 146, 70-75.
[Bosier 2009] Bosier, B.; Hermans, E.; Lambert, D.M. Concomitant activation of adenylyl cyclase suppresses the opposite influences of CB(1) cannabinoid receptor agonists on tyrosine hydroxylase expression (2009), Biochem. Pharmacol., 77, 216-227.
[Zachariou 2008] Zachariou, V.; Liu, R.; LaPlant, Q.; Xiao, G.; Renthal, W.; Chan, G.C.; Storm, D.R.; Aghajanian, G.; Nestler, E.J. Distinct roles of adenylyl cyclases 1 and 8 in opiate dependence: behavioral, electrophysiological, and molecular studies (2008), Biol. Psychiatry, 63, 1013-1021.
[Ichikawa 2009] Ichikawa, S.; Koller, D.L.; Curry, L.R.; Lai, D.; Xuei, X.; Edenberg, H.J.; Hui, S.L.; Peacock, M.; Foroud, T.; Econs, M.J. Association of adenylate cyclase 10 (ADCY10) polymorphisms and bone mineral density in healthy adults (2009), Calcif. Tissue Int., 84, 97-102.
[Xu 2008] Xu, X.L.; Lee, R.T.; Fang, H.M.; Wang, Y.M.; Li, R.; Zou, H.; Zhu, Y.; Wang, Y. Bacterial peptidoglycan triggers Candida albicans hyphal growth by directly activating the adenylyl cyclase Cyr1p (2008), Cell Host Microbe, 4, 28-39.
[Baragli 2008] Baragli, A.; Grieco, M.L.; Trieu, P.; Villeneuve, L.R.; Hebert, T.E. Heterodimers of adenylyl cyclases 2 and 5 show enhanced functional responses in the presence of Galpha s (2008), Cell. Signal., 20, 480-492.
[Thangavel 2009] Thangavel, M.; Liu, X.; Sun, S.Q.; Kaminsky, J.; Ostrom, R.S. The C1 and C2 domains target human type 6 adenylyl cyclase to lipid rafts and caveolae (2009), Cell. Signal., 21, 301-308.
[Ueno 2008] Ueno, K.; Kidokoro, Y. Adenylyl cyclase encoded by AC78C participates in sugar perception in Drosophila melanogaster (2008), Eur. J. Neurosci., 28, 1956-1966.
[Costa 2009] Costa, L.; Santangelo, F.; Li Volsi, G.; Ciranna, L. Modulation of AMPA receptor-mediated ion current by pituitary adenylate cyclase-activating polypeptide (PACAP) in CA1 pyramidal neurons from rat hippocampus (2009), Hippocampus, 19, 99-109.
[Younes 2008] Younes, A.; Lyashkov, A.E.; Graham, D.; Sheydina, A.; Volkova, M.V.; Mitsak, M.; Vinogradova, T.M.; Lukyanenko, Y.O.; Li, Y.; Ruknudin, A.M.; Boheler, K.R.; van Eyk, J.; Lakatta, E.G. Ca2+-stimulated basal adenylyl cyclase activity localization in membrane lipid microdomains of cardiac sinoatrial nodal pacemaker cells (2008), J. Biol. Chem., 283, 14461-14468.
[Jiang 2008] Jiang, L.I.; Collins, J.; Davis, R.; Fraser, I.D.; Sternweis, P.C. Regulation of cAMP responses by the G12/13 pathway converges on adenylyl cyclase VII (2008), J. Biol. Chem., 283, 23429-23439.
[Gao 2008a] Gao, M.H.; Tang, T.; Guo, T.; Miyanohara, A.; Yajima, T.; Pestonjamasp, K.; Feramisco, J.R.; Hammond, H.K. Adenylyl cyclase type VI increases Akt activity and phospholamban phosphorylation in cardiac myocytes (2008), J. Biol. Chem., 283, 33527-33535.
[Hallows 2009] Hallows, K.R.; Wang, H.; Edinger, R.S.; Butterworth, M.B.; Oyster, N.M.; Li, H.; Buck, J.; Levin, L.R.; Johnson, J.P.; Pastor-Soler, N.M. Regulation of epithelial Na+ transport by soluble adenylyl cyclase in kidney collecting duct cells (2009), J. Biol. Chem., 284, 5774-5783.
[Ramos 2008] Ramos, L.S.; Zippin, J.H.; Kamenetsky, M.; Buck, J.; Levin, L.R. Glucose and GLP-1 stimulate cAMP production via distinct adenylyl cyclases in INS-1E insulinoma cells (2008), J. Gen. Physiol., 132, 329-338.
[Jackson 2009] Jackson, C.R.; Chaurasia, S.S.; Zhou, H.; Haque, R.; Storm, D.R.; Michael Iuvone, P. Essential roles of dopamine D4 receptors and the type 1 adenylyl cyclase in photic control of cyclic AMP in photoreceptor cells (2009), J. Neurochem., 109, 148-157.
[Shan 2008] Shan, Q.; Chan, G.C.; Storm, D.R. Type 1 adenylyl cyclase is essential for maintenance of remote contextual fear memory (2008), J. Neurosci., 28, 12864-12867.
[Moore 2008] Moore, S.W.; Lai Wing Sun, K.; Xie, F.; Barker, P.A.; Conti, M.; Kennedy, T.E. Soluble adenylyl cyclase is not required for axon guidance to netrin-1 (2008), J. Neurosci., 28, 3920-3924.
[Wang 2008] Wang, H.; Wu, L.J.; Zhang, F.; Zhuo, M. Roles of calcium-stimulated adenylyl cyclase and calmodulin-dependent protein kinase IV in the regulation of FMRP by group I metabotropic glutamate receptors (2008), J. Neurosci., 28, 4385-4397.
[Moulder 2008] Moulder, K.L.; Jiang, X.; Chang, C.; Taylor, A.A.; Benz, A.M.; Conti, A.C.; Muglia, L.J.; Mennerick, S. A specific role for Ca2+-dependent adenylyl cyclases in recovery from adaptive presynaptic silencing (2008), J. Neurosci., 28, 5159-5168.
[Iwasato 2008] Iwasato, T.; Inan, M.; Kanki, H.; Erzurumlu, R.S.; Itohara, S.; Crair, M.C. Cortical adenylyl cyclase 1 is required for thalamocortical synapse maturation and aspects of layer IV barrel development (2008), J. Neurosci., 28, 5931-5943.
[Davis-Taber 2008] Davis-Taber, R.; Baker, S.; Lehto, S.G.; Zhong, C.; Surowy, C.S.; Faltynek, C.R.; Scott, V.E.; Honore, P. Central pituitary adenylate cyclase 1 receptors modulate nociceptive behaviors in both inflammatory and neuropathic pain states (2008), J. Pain, 9, 449-456.
[Vonk 2008] Vonk, A.; Reinart, R.; Rinken, A. Modulation of adenylyl cyclase activity in rat striatal homogenate by dopaminergic receptors (2008), J. Pharmacol. Sci., 108, 63-70.
[Gao 2008b] Gao, J.; Zhang, L.; Wang, Y.; Lu, B.; Cui, H.; Fu, W.; Wang, H.; Yu, Y.; Yu, X. Antiarrhythmic effect of acupuncture pretreatment in rats subjected to simulative global ischemia and reperfusion - involvement of adenylate cyclase, protein kinase a, and L-type ca(2+) channel (2008), J. Physiol. Sci., 58, 389-396.
[Lomovatskaya 2008] Lomovatskaya, L.A.; Romanenko, A.S.; Filinova, N.V. Plant adenylate cyclases (2008), J. Recept. Signal Transduct. Res., 28, 531-542.
[Farrell 2008a] Farrell, S.R.; Howlett, S.E. The age-related decrease in catecholamine sensitivity is mediated by ss(1)-adrenergic receptors linked to a decrease in adenylate cyclase activity in ventricular myocytes from male Fischer 344 rats (2008), Mech. Ageing Dev., 129, 735-744.
[Cheung 2009] Cheung, G.Y.; Kelly, S.M.; Jess, T.J.; Prior, S.; Price, N.C.; Parton, R.; Coote, J.G. Functional and structural studies on different forms of the adenylate cyclase toxin of Bordetella pertussis (2009), Microb. Pathog., 46, 36-42.
[Martin 2009] Martin, A.C.; Willoughby, D.; Ciruela, A.; Ayling, L.J.; Pagano, M.; Wachten, S.; Tengholm, A.; Cooper, D.M. Capacitative Ca2+ entry via Orai1 and STIM1 regulates adenylyl cyclase type 8 (2009), Mol. Pharmacol., 75, 830-842.
[Ristori 2008] Ristori, C.; Ferretti, M.E.; Pavan, B.; Cervellati, F.; Casini, G.; Catalani, E.; Dal Monte, M.; Biondi, C. Adenylyl cyclase/cAMP system involvement in the antiangiogenic effect of somatostatin in the retina. Results from transgenic mice (2008), Neurochem. Res., 33, 1247-1255.
[Mostany 2008] Mostany, R.; Diaz, A.; Valdizan, E.M.; Rodriguez-Munoz, M.; Garzon, J.; Hurle, M.A. Supersensitivity to mu-opioid receptor-mediated inhibition of the adenylyl cyclase pathway involves pertussis toxin-resistant Galpha protein subunits (2008), Neuropharmacology, 54, 989-997.
[Dwivedi 2008] Dwivedi, Y.; Pandey, G.N. Adenylyl cyclase-cyclicAMP signaling in mood disorders: Role of the crucial phosphorylating enzyme protein kinase A (2008), Neuropsychiatr. Disease Treat., 4, 161-176.
[Sadana 2009] Sadana, R.; Dessauer, C.W. Physiological roles for G protein-regulated adenylyl cyclase isoforms: insights from knockout and overexpression studies (2009), Neurosignals, 17, 5-22.
[Farrell 2008b] Farrell, J.; Ramos, L.; Tresguerres, M.; Kamenetsky, M.; Levin, L.R.; Buck, J. Somatic soluble adenylyl cyclase isoforms are unaffected in Sacy tm1Lex/Sacy tm1Lex knockout mice (2008), PLoS ONE, 3, e3251.
[Ono 2008] Ono, T.; Cabrita-Santos, L.; Leitao, R.; Bettiol, E.; Purcell, L.A.; Diaz-Pulido, O.; Andrews, L.B.; Tadakuma, T.; Bhanot, P.; Mota, M.M.; Rodriguez, A. Adenylyl cyclase alpha and cAMP signaling mediate Plasmodium sporozoite apical regulated exocytosis and hepatocyte infection (2008), PLoS Pathog., 4, e1000008.
[Ryzhov 2009] Ryzhov, S.; Zaynagetdinov, R.; Goldstein, A.E.; Matafonov, A.; Biaggioni, I.; Feoktistov, I. Differential role of the carboxy-terminus of the A(2B) adenosine receptor in stimulation of adenylate cyclase, phospholipase Cbeta, and interleukin-8 (2009), Purinergic Signal., 5, 289-298.
[Marquez 2008] Marquez, B.; Suarez, S.S. Soluble adenylyl cyclase is required for activation of sperm but does not have a direct effect on hyperactivation (2008), Reprod. Fertil. Dev., 20, 247-252.
[von Hayn 2010] von Hayn, K.; Werthmann, R.C.; Nikolaev, V.O.; Hommers, L.G.; Lohse, M.J.; Buenemann, M. Gq-mediated Ca2+ signals inhibit adenylyl cyclases 5/6 in vascular smooth muscle cells (2010), Am. J. Physiol. Cell Physiol., 298, C324-C332.
[Strait 2010] Strait, K.A.; Stricklett, P.K.; Chapman, M.; Kohan, D.E. Characterization of vasopressin-responsive collecting duct adenylyl cyclases in the mouse (2010), Am. J. Physiol. Renal Physiol., 298, F859-F867.
[Koshimizu 2010] Koshimizu, T.A.; Tsuchiya, H.; Tsuda, H.; Fujiwara, Y.; Shibata, K.; Hirasawa, A.; Tsujimoto, G.; Fujimura, A. Inhibition of heat shock protein 90 attenuates adenylate cyclase sensitization after chronic morphine treatment (2010), Biochem. Biophys. Res. Commun., 392, 603-607.
[Werthmann 2009] Werthmann, R.C.; von Hayn, K.; Nikolaev, V.O.; Lohse, M.J.; Buenemann, M. Real-time monitoring of cAMP levels in living endothelial cells: thrombin transiently inhibits adenylyl cyclase 6 (2009), J. Physiol., 587, 4091-4104.
[Latini 2010] Latini, S.; Chiarpotto, M.; Muciaccia, B.; Vaccari, S.; Barberi, M.; Guglielmo, M.C.; Stefanini, M.; Cecconi, S.; Canipari, R. Inhibitory effect of pituitary adenylate cyclase activating polypeptide on the initial stages of rat follicle development (2010), Mol. Cell. Endocrinol., 320, 34-44.
[Jolivel 2009] Jolivel, V.; Basille, M.; Aubert, N.; de Jouffrey, S.; Ancian, P.; Le Bigot, J.F.; Noack, P.; Massonneau, M.; Fournier, A.; Vaudry, H.; Gonzalez, B.J.; Vaudry, D. Distribution and functional characterization of pituitary adenylate cyclase-activating polypeptide receptors in the brain of non-human primates (2009), Neuroscience, 160, 434-451.
[Blount 2010] Blount, M. A timely characterization of vasopressin-sensitive adenylyl cyclase isoforms in the mouse inner medullary collecting duct (2010), Am. J. Physiol., 298, F857-F858.
[O'Brien 2011] O'Brien, E.D.; Krapf, D.; Cabada, M.O.; Visconti, P.E.; Arranz, S.E. Transmembrane adenylyl cyclase regulates amphibian sperm motility through protein kinase A activation (2011), Dev. Biol., 350, 80-88.
[Fuss 2010] Fuss, N.; Mujagic, S.; Erber, J.; Wachten, S.; Baumann, A. Biochemical properties of heterologously expressed and native adenylyl cyclases from the honeybee brain (Apis mellifera L.) (2010), Insect Biochem. Mol. Biol., 40, 573-580.
[Erdorf 2011] Erdorf, M.; Seifert, R. Pharmacological characterization of adenylyl cyclase isoforms in rabbit kidney membranes (2011), Naunyn Schmiedebergs Arch. Pharmacol., 383, 357-372.
[Imber 2014] Imber, A.N.; Santin, J.M.; Graham, C.D.; Putnam, R.W. A HCO3--dependent mechanism involving soluble adenylyl cyclase for the activation of Ca2+ currents in locus coeruleus neurons (2014), Biochim. Biophys. Acta, 1842, 2569-2578.
[Heindorff 2012] Heindorff, K.; Blenau, W.; Walz, B.; Baumann, O. Characterization of a Ca2+/calmodulin-dependent AC1 adenylyl cyclase in a non-neuronal tissue, the blowfly salivary gland (2012), Cell Calcium, 52, 103-112.
[Balfanz 2012] Balfanz, S.; Ehling, P.; Wachten, S.; Jordan, N.; Erber, J.; Mujagic, S.; Baumann, A. Functional characterization of transmembrane adenylyl cyclases from the honeybee brain (2012), Insect Biochem. Mol. Biol., 42, 435-445.
[Fernandez 2017] Fernandez, S.; Cordoba, M. A membrane-associated adenylate cyclase modulates lactate dehydrogenase and creatine kinase activities required for bull sperm capacitation induced by hyaluronic acid (2017), Anim. Reprod. Sci., 179, 80-87 .